Organism: Homo sapiens

Steps in order:

(1) Thiamin transport across the plasma membrane
Inputs: THMN [extracellular region]
Outputs: THMN [cytosol]
Enzyme or catalyst: SLC19A2/3 [plasma membrane], thiamine transmembrane transporter activity
Two transport proteins, SLC19A2 (THTR1) and SLC19A3 (THTR2), associated with the plasma membrane, are each able to mediate the transport of extracellular thiamin into the cytosol. In the body, both transporters are widely distributed, and both are abundant in kidney and intestinal epithelia, consistent with their involvement in thiamin uptake under physiological conditions (Ashokkumar et al. 2006; Said et al. 2004; Subramanian et al. 2006 - J Biol Chem). The observation that mutations in SLC19A2 (THTR1) cause a progressive disorder that can be partially reversed by treatment with high doses of thiamin likewise suggests a role for this protein in thiamin uptake under normal conditions (Diaz et al. 1999; Fleming et al. 1999; Labay et al. 1999).
Two features of this transport process remain incompletely understood, however. First, mutations in SLC19A3 cause a progressive disorder that is responsive to biotin treatment (Zhou et al. 2005), although studies of cultured cells indicate that the protein has no affinity for biotin (Subramanian et al. 2006 - Am J Physiol). Also, studies to date provide little information about the mechanism by which thiamin, once taken up by epithelial cells in the intestine and kidney, is released from these cells into the blood.
Where:
  THMN = thiamine(1+)
  SLC19A2/3 = any of SLC19A2, SLC19A3
PMID: 10391221, 16705148, 16790503, 10391222, 14615284, 10391223, 16371350
Followed by: step 2

(2) Thiamin is pyrophosphorylated
Inputs: THMN + ATP
Outputs: AMP + TPP
Location: cytosol
Enzyme or catalyst: 2xTPK1:Mg2+, thiamine diphosphokinase activity (EC 2.7.6.2)
Cytosolic thiamin pyrophosphokinase (TPK1) catalyzes the reaction of thiamin (THMN) and ATP to form thiamin diphosphate (ThDP aka thiamin pyrophosphate) and ADP. ThDP is an active cofactor for transketolase, pyruvate dehydrogenase and alpha-ketoglutarate dehydrogenase, enzymes involved in glycolysis and energy production. The gene encoding the human enzyme has been cloned and its protein product has been shown to have TPK1 activity (Nosaka et al. 2001; Zhao et al. 2001). Its homodomeric structure and association with Mg2+ are inferred from properties of the homologous yeast enzyme (Baker et al. 2001).
Where:
  TPP = thiamine(1+) diphosphate(3-)
  2xTPK1:Mg2+ = complex of 2 TPK1, Mg2+
PMID: 11342117, 11435118, 11342111
Followed by: step 3, step 5

(3) ThDP + ATP <-> ThTP + ADP
Inputs: TPP + ATP
Outputs: ThTP + ADP
Location: cytosol
Enzyme or catalyst: TDPK, thiamine-diphosphate kinase activity (EC 2.7.4.15)
Thiamin triphosphate (ThTP) is believed to be synthesized from thiamin diphosphate (ThDP), catalyzed by ThDP kinase (TDPK), an enzyme that remains poorly characterized (Nishino et al, 1983).
Where:
  ThTP = thiamine(1+) triphosphate
PMID: 6311826
Followed by: step 4

(4) THTPA:Mg2+ hydrolyzes ThTP to TDP
Inputs: ThTP + H2O
Outputs: TPP + Pi
Location: cytosol
Enzyme or catalyst: THTPA:Mg2+, thiamine triphosphate phosphatase activity (EC 3.6.1.28)
Thiamin triphosphate (ThTP) can transfer phosphate to a few proteins. Animal tissues contain a membrane-associated as well as a soluble thiamine triphosphatase that can dephosphorylate ThTP. Only the soluble enzyme was characterized in calf (Lakaye et al, 2002).
Where:
  THTPA:Mg2+ = complex of Mg2+, THTPA
PMID: 11827967
Followed by: step 5

(5) SLC25A19 transports ThDP from cytosol to mitochondrial matrix
Inputs: TPP [cytosol]
Outputs: TPP [mitochondrial matrix]
Enzyme or catalyst: SLC25A19 [mitochondrial inner membrane], thiamine pyrophosphate transmembrane transporter activity
Mitochondrial thiamine pyrophosphate carrier (SLC25A19, DNC, MUP1) was originally thought to be a deoxyribonucleotide (DNC) carrier but has since been identified from enzyme kinetics, gene knockout studies and clinical samples from Amish Microcephaly (MCPHA) patients, to be a transporter of thiamine pyrophosphate (ThDP) into mitochondria (Kang & Samuels 2008). ThDP is a cofactor for the mitochondrial enzymes pyruvate dehydrogenase, alpha-ketoglutarate dehydrogenase, and branched chain amino acid dehydrogenase. The biochemical phenotype of MCPHA may be attributable to decreased activity of these enzymes (Siu et al. 2010).
PMID: 20583149, 18280798

Genes (5): SLC19A2, SLC19A3, SLC25A19, THTPA, TPK1

Name of the pathway: Vitamin B1 (thiamin) metabolism
Reactome R-HSA-196819; GO: thiamine-containing compound metabolic process (GO:0042723)

Parent pathway: Metabolism of water-soluble vitamins and cofactors

Vitamin B1 (thiamin) is found naturally in certain foodstuffs such as green peas, spinach, liver, bananas, whole grains and legumes. Human diseases associated with thiamin deficiency include beriberi, due to a thiamin-deficient diet, TMRA, due to defects in the SLC19A2 transport protein, and Wernicke-Korsakoff Syndrome, associated with thiamin deficiency in alcoholism (Haas 1988). Thiamin is water-soluble so is not stored in the body. When pyrophosphorylated, thiamin is converted into the coenzyme thiamin pyrophosphate (ThPP, codecarboxylase) which plays an essential role in oxidative decarboxylation and group transfer reactions.
PMID: 3060175